Organism: Burkholderia glumae BGR1
Source: RegPrecise 3
Regulator type: Transcription factor
Size: 1 genes in 1 operons
Method: comparative genomics reconstruction; positions are relative to the first gene's start codon

Regulated operons:
Operon pdxO2
  Site: TCTGGCCT-(16)-ACTGGCCC-(8)-AAGCCAGA at -109 (score 12.2)
  pdxO2 (bglu_2g19630): Pyridoxamine 5'-phosphate oxidase-related, FMN-binding

Regulon: PdxW2 regulon
Biological process: Pyridoxine/pyridoxal homeostasis
Effector: Pyridoxal-5-phosphate
Regulator family: GntR/MocR
Regulator locus tag: bglu_2g19620
Regulog: PdxW2 - Burkholderia
